MNXR94674: 11-deoxycorticosterone intracellular transport

Reaction: 21-hydroxyprogesterone [side 1] = 21-hydroxyprogesterone [side 2]
Mass and charge balanced. Transport between compartments.
Compounds:
- 21-hydroxyprogesterone (MNXM730534; chebi:16973), C21H30O3, charge 0, SMILES C[C@]12CC[C@H]3[C@@H](CCC4=CC(=O)CC[C@@]43C)[C@@H]1CC[C@@H]2C(=O)CO

The same reaction in each source database:
- BiGG 11DOCRTSTRNtm (11-deoxycorticosterone intracellular transport): 11-Deoxycorticosterone [mitochondrion] = 11-Deoxycorticosterone [cytosol]
- BiGG 11DOCRTSTRNtr (11-deoxycorticosterone intracellular transport): 11-Deoxycorticosterone [endoplasmic reticulum] = 11-Deoxycorticosterone [cytosol]
- BiGG EX_11docrtstrn_e (Exchange of 11-Deoxycorticosterone): 11-Deoxycorticosterone [model boundary] = 11-Deoxycorticosterone [extracellular]
- MetaCyc TRANS-RXN-419: 11-deoxycorticosterone [inside] => 11-deoxycorticosterone [outside]
- VMH 11DOCRTSTRNtm: 11-deoxycorticosterone [cytosol] => 11-deoxycorticosterone [mitochondrion]
- VMH 11DOCRTSTRNtr: 11-deoxycorticosterone [cytosol] => 11-deoxycorticosterone [endoplasmic reticulum]
